Regulon: fapR regulon
Organism: Bacillus subtilis 168
Source: SubtiWiki
transcriptional repressor
Regulator gene: transcription factor controlling fatty acid and phospholipid metabolism (FapR-malonyl-Coa)
Function: regulation of fatty acid biosynthesis
Locus: BSU_15880

Repressed targets (11):
- acpA (BSU_15920), acyl carrier protein
Operon yhdN-plsC
  - yhdN (BSU_09530), aldo/keto reductase, specific for NADP
  - plsC (BSU_09540), acyl-ACP:1-acylglycerolphosphate acyltransferase
Operon fabHA-fabF
  - fabHA (BSU_11330), beta-ketoacyl-acyl carrier protein synthase III
  - fabF (BSU_11340), beta-ketoacyl-acyl carrier protein synthase II
- fabI (BSU_11720), enoyl-acyl carrier protein reductase
Operon fapR-plsX-fabD-fabG-acpA
  - fapR (BSU_15880), transcriptional repressor
  - plsX (BSU_15890), acyl-acyl carrier protein (ACP):phosphate acyltransferase
  - fabD (BSU_15900), malonyl CoA-acyl carrier protein transacylase
  - fabG (BSU_15910), beta-ketoacyl-acyl carrier protein reductase
- fabHB (BSU_10170), beta-ketoacyl-acyl carrier protein synthase III
